poly(N-acetyllactosamine) (Homo sapiens): relations recorded in Recon X
Pathway Commons derived these pairs by rule from the database's reactions. Any PMIDs belong to those reactions, and may not test the pair.

poly(N-acetyllactosamine) is produced from UDP-D-galactose(2-) [PMID 10072769]; alpha-D-Gal-(1->3)-beta-D-Gal-(1->4)-beta-D-GlcNAc-(1->3)-beta-D-Gal-(1->4)-beta-D-Glc-(1<->1')-Cer [PMID 10072769].
poly(N-acetyllactosamine) is used to produce UDP(3-) [PMID 8449405, 12855703, 15161861]; alpha-L-Fuc-(1->2)-beta-D-Gal-(1->4)-beta-D-GlcNAc-(1->3)-[alpha-L-Fuc-(1->2)-beta-D-Gal-(1->4)-beta-D-GlcNAc-(1->6)]-beta-D-Gal-(1->4)-beta-D-GlcNAc-(1->3)-beta-D-Gal-(1->4)-beta-D-Glc-(1<->1')-Cer [PMID 2118655]; alpha-L-Fuc-(1->2)-beta-D-Gal-(1->4)-beta-D-GlcNAc-(1->3)-beta-D-Gal-(1->4)-beta-D-GlcNAc-(1->3)-beta-D-Gal-(1->4)-beta-D-Glc-(1->1')-Cer [PMID 2118655]; alpha-Neu5Ac-(2->3)-beta-D-Gal-(1->4)-beta-D-GlcNAc-(1->3)-beta-D-Gal-(1->4)-beta-D-GlcNAc-(1->3)-beta-D-Gal-(1->4)-beta-D-Glc-(1<->1')-Cer [PMID 10206952]; beta-D-Gal-(1->4)-[alpha-L-Fuc-(1->3)]-beta-D-GlcNAc-(1->3)-beta-D-Gal-(1->4)-beta-D-GlcNAc-(1->3)-beta-D-Gal-(1->4)-beta-D-Glc-(1<->1')-Cer [PMID 10386598]; beta-D-Gal-(1->4)-beta-D-GlcNAc-(1->3)-beta-D-Gal-(1->4)-[alpha-L-Fuc-(1->3)]-beta-D-GlcNAc-(1->3)-beta-D-Gal-(1->4)-beta-D-Glc-(1<->1')-Cer [PMID 10386598]; cytidine 5'-monophosphate(2-) [PMID 10206952].
poly(N-acetyllactosamine) reacts with CMP-N-acetyl-beta-neuraminate(2-) [PMID 10206952]; GDP-L-fucose(2-) [PMID 2118655, 10386598]; UDP-N-acetyl-alpha-D-glucosamine(2-) [PMID 8449405, 12855703, 15161861].